Reaction: all-trans-4,4'-diapolycopene-4,4'-dioate (MNXM10140) + 2 a reduced two electron carrier (MNXM36) = all-trans-4,4'-diapolycopene-4,4'-dial (MNXM4352) + 2 Acceptor (MNXM8975) + 2 H2O (WATER)
Not balanced or not checked.

The same reaction in each source database:
- MetaCyc: 4,4'-diapolycopen-4,4'-dial + 2 H2O + 2 an oxidized electron carrier => 4,4'-diapolycopenedioate + 2 a reduced two electron carrier + 2 H+
- ModelSEED: 2 H2O + 4,4'-Diapolycopenedial + 2 Acceptor = 2 H+ + 4,4'-diapolycopen-4,4'-dioic acid + 2 Donor-H2

Names: 4,4'-diapolycopenedial dehydrogenase; RXN-12225.c; 4,4'-diapolycopenoate synthase
EC numbers: 1.2.99.-; 1.2.99.10 (4,4'-diapolycopenoate synthase)
Source identifiers: MetaCyc RXN-12225, ModelSEED rxn22632
MetaNetX MNXR117424
